Possible Homo sapiens genes, matched automatically to the figure's text: MYH4, OGG1, MYH9, MYH8, MYH1, MYH10, MYH3, MYH15, MYH7B, MYH2, MYH14, MYH13, FUS, MYH11, MYH7, MYO5A, MYH6

Caption: DNA repair pathway in mitochondria. A schematic representation of BER in mitochondria. In normal DNA guanine (G) pairs with cytosine (C); G:C. In case of oxidative DNA damage, guanine is directly oxidized to 8-oxoG, which pairs against cytosine (C). The oxidatively damaged base is repaired by DNA glycosylase, here the represented glycosylase is hOGG1 (8-oxoguanine DNA glycosylase which acts both as an N-glycosylase and an AP-lyase), which specifically removes the 8-oxoG opposite C and restores the normal DNA, that is, G:C. If unrepaired, the damaged base are replicated by translesion DNA synthesis (TLS) polymerases (181), which results in an 8-oxoG opposite adenine (A). In the second defense mechanism, repair enzymes like hMYH (Mut Y homologue) act in removing adenine opposite 8-oxoG thus eliminating G:C → T:A transversions. If the 8-oxoG:A is left unrepaired and undergoes DNA replication it results in mutated DNA, that is, G:C to T:A.
Paper: Mitochondrial Subversion in Cancer. Aditi Chatterjee, et al. Cancer Prev Res (Phila). ;4(5):638-654. PMC3298745, F5
Pathway figure: DNA repair pathway in mitochondria
